Fructose-bisphosphate aldolase B  (fructose-bisphosphate aldolase (chloroplastic), FBA1, UniProt Q9SJU4)

Organism: Arabidopsis thaliana
EC: 4.1.2.13

Function
Fructose-bisphosphate aldolase catalyzes two reactions: the conversion of dihydroxyacetone phosphate into fructose 1,6-bisphosphate and the conversion of fructose 1,6-bisphosphate into fructose-6-phosphate. It requires magnesium ion as a cofactor. In Arabidopsis thaliana there exists two isozymes of this enzyme: one found in the cytosol (encoded by genes FBA4, FBA5, FBA6, FBA7, FBA8) and one found in the chloroplast (encoded by genes FBA1, FBA2, FBA3).

Reactions catalysed
Fructose 1,6-bisphosphate => D-Glyceraldehyde 3-phosphate + Dihydroxyacetone phosphate